# CueR regulon

Organism: Acinetobacter baumannii AB0057
Source: RegPrecise 3
Regulator type: Transcription factor
Regulation mode: activator
Size: 3 genes in 2 operons
Method: comparative genomics reconstruction; positions are relative to the first gene's start codon

Regulated operons:
Operon copA-cueR
  Sites: ACCTTGTCATGATTGTAAGGT at -121 (score 5.4); ACCTTCCCATGATGGGAATCT at -70 (score 5.6)
  copA (AB57_1353): Copper-translocating P-type ATPase (EC 3.6.3.4)
  cueR (AB57_1354): Copper resistance ranscriptional regulator, MerR family
Operon copZ
  Sites: AGATTCCCATCATGGGAAGGT at -123 (score 5.6); ACCTTACAATCATGACAAGGT at -72 (score 5.4)
  copZ (AB57_1352): Copper chaperone

Biological process: Copper resistance
Effector: Copper ion, (Cu+)
Regulator family: MerR
Regulator locus tag: AB57_1354
Regulog: CueR - Moraxellaceae
